# URE2 regulon (part 2 of 2)

Organism: Saccharomyces cerevisiae S288c
Source: YEASTRACT+
Targets: 3249 genes: 0 with DNA binding evidence, 3249 with expression evidence, 0 with both
Sign: positive means that the factor raises the gene's expression

MET16, CSA1, ATG13, OPT2, YPR195C, YPR196W, SGE1, ARR1, ARR2, SNR82, SNR83, SNR86, ATP6, BDH2, BDH1, GPB2, PEX22, ACS1, AIM2, BOL1, CDC19, MTW1, POP5, FRT2, SAW1,
ATS1, ERP2, SSA1, VPS8, TFC3, ERP1, RFA1, SEN34, UIP3, PRM9, MST28, PHO11, RTG3, SFT2, BRN1, MRX3, SCS22, AVT5, HOI1, BOI1, ALG3, PET112, ATG8, KIP1, PTC3,
SAS3, PIN4, SEC17, EDE1, PSY4, YBL044W, ECM13, ERD2, APL3, RIB1, HEK2, SHE1, YBL029C-A, YBL029W, HAP3, PEP1, ACH1, SLA1, HTA2, HTB2, NTH2, DSF2, HHF1, HHT1, IPP1,
MNN2, GAL10, ETR1, YPK3, PDX3, CSG2, SCO1, CHS2, FAT1, QDR3, TCM62, GIP1, FMP23, REB1, REG2, RFS1, TSC3, ALG14, YBR071W, SLM4, ECM33, UBC4, AAC3, IST2, SRS2,
GWT1, SIP4, IML2, ICS3, PSF2, ARG2, YJL068C, LAS21, BNA3, YHC3, IKS1, TDH1, CHM7, MHP1, BET4, NFT1, TYC1, EGO2, YDR003W-A, YBL005W-B, PCC1, SNR19, YDR170W-A, YDR169C-A, YDR182W-A,
CSH1, YDR524C-B, YER160C, YGR161C-D, SNR17A, TLC1, YGR109W-A, YGR204C-A, SNR11, YHR007C-A, NBL1, YIL082W-A, YIR018C-A, DPI8, YKL096C-B, LYS21, YLR035C-A, ERI1, YMR045C, GIP2, CMC4, YNL277W-A, YNL284C-A, VMA9, YNL284C-B,
DGR1, YOL038C-A, YOR142W-B, COA2, SPO24, YBL005W-A, SNR128, YJL047C-A, SNR30, SNR33, SNR34, SNR37, SNR4, SNR43, SNR49, SNR51, SNR63, SNR7-L, SNR7-S, SNR70, SUF2, YBR012W-B, YGR161W-C, YHR214C-B, YLR159C-A,
YMR046C, YMR050C, RPR1, SCR1, YLR157W-D, SNR85, ICR1, RUF20, COX26, MEO1, MIN7, YGL194C-A, YJL077W-A, YPR170W-B

RNA-seq analysis - WT vs TF Deletion (indirect evidence; Ponomarova 2017, PMID 28964698). Strain S90. Condition: Second acidic phase (day 21): Giant colonies grown on GM solid agar (1% yeast extract, 3% glycerol, 2% agar, 30 mM CaCl2) at room temperature; colonies harvested at day 21, corresponding to the second acidic phase. Genes positively regulated (1635):
TIM12, PHO3, PBY1, RAD16, TEF2, GRS1, CCZ1, CKS1, MEC1, BMT2, MAK5, SUP45, MRPS9, SPP381, RIB7, RPB5, CNS1, AMN1, CDC28, ARL1, NPL4, SMY2, ECM31, FZO1, RPS6B,
SMP1, RIM2, MED8, MSI1, TAF5, YBR209W, SWC5, ABD1, AAG1, ERT1, YBR242W, GPX2, ENP1, POP4, YBR259W, RGD1, TAE1, REI1, SLM6, BIT2, EFM2, UBX7, CHK1, DUG2, CTP1,
VBA3, HMLALPHA1, KRR1, FYV5, PEX34, KAR4, SPB1, MGR1, SRO9, GFD2, RRP7, BIK1, RNQ1, FUS1, YCL021W-A, DCC1, SRD1, MAK32, PET18, FEN2, RRP43, PHO87, MATALPHA1, YCR041W, IMG1,
BUD23, ACL1, CTR86, PWP2, BUD31, RAD18, RSA4, SRB8, TRX3, YCR087C-A, FIG2, YDL241W, YPD1, SSB1, GCS1, SHS1, FMP45, TIM22, NOP6, CWC2, NHP2, ACK1, MRPL11, TRM8, NUS1,
DLD2, SFA1, NRP1, FAP7, SAS10, RPC53, NOP14, RPN5, YDL144C, CCT4, PPH21, SRF1, YDL129W, YDL124W, UBP1, NUP84, TRM3, RRP42, QRI1, POL3, GET3, BUG1, SNU23, RPN6, SRP14,
LUC7, SYO1, TSR1, PSA1, PBP4, LHP1, MTF2, PRP11, SIR2, NAT1, PRM7, BSC1, PUS9, DBP10, PRP9, DIA3, RPN4, NOP1, SLX5, RPT2, YRB1, RAD57, SOK1, GCV1, DAS2,
FAL1, RPS11A, RAD28, EHD3, KRS1, RPC11, BAP3, HEM12, VMS1, DET1, CDC34, PST1, EMC10, YOS9, TGL2, MAK21, RRG1, RTR2, DOA4, FMP16, PPH3, SED1, PET100, PDC2, RRP8,
RRP1, SLU7, RLI1, GRX3, ARX1, YDR102C, STE5, SPO71, MRPL1, TMA64, TRM1, DPB4, INO2, MKC7, TAF12, GIR2, ENT5, RPA14, YDR157W, SSY1, ACL4, TRM82, SUP35, SCC2, ATC1,
UPS3, CCT6, SLY1, RVB1, MSS116, REF2, CBS2, RKM2, EBS1, GCD6, TCP1, SPR28, YDR222W, CRF1, SIR4, PCF11, HEM1, PRP42, MRPL7, YDR239C, SNU56, YDR249C, RKM4, HEL2, GLO2,
DON1, YDR274C, RRP45, ZIP1, HRQ1, BFR2, PRO1, SSF2, ASP1, MRPL35, UTP4, UBX5, RQC1, FCF1, YDR341C, SVF1, MRP1, PAL1, SBE2, TRR1, BCP1, ESC2, CDC40, ESF1, VPS74,
ARO10, EFT2, RPT3, SXM1, UTP5, HPT1, ADE8, RRP17, HKR1, RPN9, BNA7, TIF35, CYM1, NPL3, UTP6, TSA2, TFB3, STP1, RMT2, RPL27B, TRS31, SNM1, VPS60, PKH1, IZH1,
MZM1, RSM28, PUF6, SAM2, GRX2, YDR514C, SLF1, SPS2, SPS1, AGE1, RBA50, HLR1, APA2, HSP31, POL5, RPL12A, MAK10, RML2, TCA17, GLY1, UTR4, RAD23, HYP2, MTC7, MCM3,
SNU13, GEA2, URA3, PXP1, MMS21, EAF5, EDC3, NOP16, YND1, NUG1, PAC2, TMA20, TIR1, PRP22, GCD11, SMB1, EDC2, ARB1, PHM8, KRE29, YEN1, MXR1, SAH1, ACA1, CAJ1,
TPA1, CEM1, GPP2, VHR2, PTP3, MRX1, UTP7, SHC1, PRS2, UBC6, SSA4, NUP157, KAP123, BOI2, SLX8, DSE1, NSA2, LCP5, SAK1, PMD1, YER137C, EMP65, UBP5, SCC4, SPT15,
SPI1, UBP3, OXA1, MYG1, YER158C, RAD4, PAB1, CCA1, RPH1, RAD3, BRR2, AGP3, RGD2, OTU1, YFL040W, RPL22B, BST1, EPL1, BUD27, HSP12, CDC4, BLM10, MSH4, SPB4, DEG1,
LOC1, NIC96, RPN11, GCN20, UBP6, PES4, RRT5, QCR6, PHO4, CDC26, IRC5, RMD8, BRR6, RAI1, RTF1, CSE1, MTO1, YGL235W, ADE57, EMC4, CLG1, SKI8, NCS6, MCM6, GCN1,
HOS2, STR3, TOS3, MPT5, NUP49, ROK1, SPO74, SUA5, CUP2, TIP20, ROG1, RPL1B, ITC1, CEG1, RSM23, SOH1, SCS3, MON1, NAB2, GPG1, PRP43, COQ8, NSA1, CUE3, RMD9,
LSG1, SRM1, NUP145, NBP35, LIF1, SCY1, DBP3, NPY1, MRH4, SDS23, OLE1, TYW3, RPT6, RNA15, DST1, HEM2, YGL039W, OCH1, CGR1, SCW11, CKB1, KAP122, PUF4, PDR1, EFM5,
CUL3, PEX31, TFG2, MSB2, DPC29, TIM21, CAX4, ACB1, YGR039W, KSS1, MTE1, NQM1, UFD1, SCM4, FMP48, YGR054W, MUP1, RSC1, LST7, PEF1, ADE6, VHT1, ART5, PAC10, YGR079W,
SLX9, TOM20, GCD2, MRP13, RPL11B, NNF2, UTP22, PRP31, DRN1, VAS1, RRP46, PCP1, GTF1, NOP7, SPT6, YGR117C, RPS23A, NUP57, COG2, PPT1, UTP8, SYF2, FHN1, CAF130, LSB1,
TPO2, ENP2, ECL1, CCM1, RSR1, CYS4, MTR3, NSR1, TIF4631, MRPS35, TRS65, PUS6, RBG2, ATF2, PBP1, TYS1, HGH1, CRH1, HIP1, SKI6, FYV8, YPP1, ELP2, YGR201C, SER2,
TRX2, YGR210C, ZPR1, SLI1, RTA1, CCH1, CRM1, SMI1, SPG1, SDA1, NOP19, GND2, RAD2, SAY1, MES1, HUA1, EFG1, RNH70, CAB4, CWC22, PXR1, UPA1, ARN1, EFM1, CBP2,
RPL8A, RIM101, YLF2, OTU2, YHL012W, PRS3, YAP3, STE20, MRP4, HSE1, RPL14B, TCD1, NEM1, GPA1, SOD2, TDA3, SPO13, YHR020W, MAS2, SLT2, ERC1, YHR033W, BRL1, BCD1, YHK8,
FSH1, CIC1, YHR054C, RSC30, FYV4, RPP1, SSZ1, RRP3, SSF1, RRP4, TRM5, ERG7, NOP10, OSH3, NMD2, LRP1, STE12, IPI1, RPF1, GAR1, YNG2, HXT5, CTM1, UBA4, DMA1,
ORC6, SET1, MSH1, NDT80, ANS1, FUR1, WSS1, SPS100, DSE2, RPC10, DCD1, CRP1, IMP3, SKG6, LAM1, PRP8, DBP8, NMD3, SSP1, IKI1, UTP9, RIX1, RPN10, PPX1, SCH9,
SKN7, CRG1, YHR214W, POT1, BNR1, ESL1, MLP2, PAN6, SSL2, CCT2, REV7, RPL16A, ASG1, MET18, RRT14, QDR1, PRM5, HPM1, SHQ1, DPH1, BMT5, RSM25, YIL092W, UTP25, KTR7,
AIR1, SEC28, EFM4, SYG1, NOT3, BCY1, YKE4, TIM44, HIS6, FAF1, BAR1, TIR3, FAA3, URM1, CFD1, SGN1, MPH1, PRI1, STS1, SQT1, MRS1, YVH1, MGA2, NRE1, HYR1,
GTT1, CBP1, NUC1, UBP12, ELO1, RPS14B, RBH1, JJJ2, FMP33, HSP150, CIS3, FAR1, SSY5, VPS35, DAS1, RPA34, SFH5, TIM17, YUR1, TIF2, MRS3, TRK1, SPT10, GCD14, ALB1,
NCA3, CCT7, UTP10, PRM10, YJL107C, PAM16, GSH1, LSB6, SAP185, MRPL49, BCK1, RRN7, APS3, TPH3, CCT3, RPC17, NOP9, CCT8, CTK2, MPP10, MRX12, SUI2, TMA22, URB2, NUP85,
TAH11, CYC1, UTR1, RAD7, HIT1, YJR056C, RPA12, CCT5, RFC2, HAM1, LIA1, NPA3, MIR1, EAF6, BIR1, GRR1, SFC1, YJR096W, JJJ3, RSM26, SOD1, TDA4, YJR124C, EFM3, NMD5,
IPA1, DAN1, DAN4, YKL222C, URA1, ADD66, LOS1, YKT6, MST1, DPH2, SPE1, FAS1, PRS1, LST4, TPO5, SNU114, EBP2, TPK3, PIR3, RCN1, RSM22, NNR2, RPC25, LTV1, CTK1,
MRPL31, RRN3, APN1, KTI12, YKL107W, GFA1, UTP11, MTC2, YJU2, YJU3, CYT2, SRX1, RRP14, SMY1, DHR2, MUD2, NUP100, DEF1, ASK1, ANR2, NFU1, MAE1, TCD2, GPX1, URA6,
MAK11, SWD2, URB1, UFD4, MRT4, BYE1, AUR1, PAP1, OSH6, MRPL13, PRY2, DBP7, RPC37, GCN3, BCH2, GMH1, CAF4, YKR041W, YKR045C, NAP1, FMP46, MRS4, YSR3, TRM2, UTP30,
KTR2, TFA2, LAS1, PAM17, YKR070W, DRE2, TRZ1, MTD1, RPF2, NUP133, HBS1, SRP40, PCK1, BAS1, VBA5, GEX2, PAU18, MHT1, MMP1, HSU1, JLP1, YLL056C, YLL054C, YBT1, ENT4,
PRP19, GRC3, RIX7, IRC19, TPO1, ISA1, HIF1, COX19, PUF3, YEH1, SOF1, DRS1, NOC3, CMS1, NSE1, PAM18, RLP24, PPR1, BRE2, MEU1, SDO1, SED5, RPL15A, RAD5, NFG1,
RPS0B, FCF2, IES3, SHM2, FRS1, BMT6, PET309, FYV7, RGR1, RFU1, BUD20, FMP25, GIS3, KIN2, ICT1, MIM2, ERG27, REA1, REX3, YLR108C, AHP1, MSL5, CLF1, DIP2, ZRT2,
CKI1, SLS1, DPH6, ACF2, SPE4, DPH5, CBF5, TFS1, SAM1, EMG1, HCR1, PWP1, NOP56, PBA1, MSS51, SEC13, CRR1, FRE1, CDC123, RSA3, UTP13, IFH1, BUR2, THI7, ARV1,
GPN3, MAP1, IRC20, RCK2, YEF3, SSP120, CQD2, HAP1, LCB5, RED1, DCS1, DBP9, YSH1, CTS1, YLR287C, GCD7, SEC72, GSP1, EST2, CWC24, NMA1, JIP3, MID2, SGD1, RPP0,
FKS1, KAP95, ADE13, YLR363W-A, RPS22B, MDM30, SSQ1, STP3, CSR1, IKI3, REH1, STE23, ATP10, AFG2, DUS3, DUS4, UTP21, CTR3, INA1, PUN1, CDC73, YLR419W, URA4, SEN1, IMD3,
CNA1, TSR2, MRPL4, SEC39, ECM7, RPL6B, FPR4, LEU3, SST2, RIF2, YML131W, ERO1, ERG13, YML122C, ATR1, DAT1, YML108W, SEC65, NUP188, YML096W, RAD10, GIM5, UTP14, UFO1, ALO1,
YML082W, TDA9, DUS1, FPR3, DAK1, OGG1, NTE1, IMD4, PRP39, RRN11, AMD1, TSA1, NSE5, APT1, YML018C, PPZ1, TAF11, TRM9, RAD33, SPT5, GIS4, TRM12, YML003W, MIX17, MVP1,
TAF4, PLB2, CLU1, BUD22, SOK2, MSS1, MRPL3, ARP9, RCH1, IMP2, CCS1, MCM1, IOC4, ERB1, UBX4, AVO2, NAT4, SEC14, NAM7, YMR090W, UTP15, SNO1, SNZ1, YMR099C, SRT1,
SPG4, EUC1, ASC1, ADE17, RPL15B, EPO1, SAS2, ECM16, POM152, RRB1, GAT2, NDE1, TIF34, NUP53, HLJ1, MME1, HOT1, DDR48, PAI3, SIP18, MMT1, CTL1, YMR181C, RGM1, ADD37,
RTP1, GCV2, SPG5, RAD14, EFR3, CEF1, GUA1, FSH2, UBP8, TAF7, MTF1, RRP5, RNA1, RNT1, FAA4, RKR1, GAD1, TRM732, YMR265C, RSN1, PRP24, TMA23, URA10, DSK2, FCP1,
PRM15, RIT1, NGL2, HSH155, HAS1, JNM1, ADE4, PSE1, NIP1, UPA2, ELP6, YMR316C-A, ADH6, PHA2, EMW1, KRI1, TRF5, CLA4, PUS4, CAF40, POP3, PRM1, BOR1, ORC5, LTO1,
FOL1, GIS2, RTC4, MRPL17, NRD1, RAD50, MPA43, RPA49, CRS1, CWC25, NAR1, SIN4, YNL234W, BNI4, CSL4, ELA1, URE2, JJJ1, POP1, RAP1, RRG9, MRX7, MER1, SSB2, YNL208W,
RIO2, SPS18, SPS19, PSY2, DUG3, SRP1, UBP10, MRPL19, YNL184C, IPI3, PBR1, RPS3, NOP13, YNL165W, IBD2, RIA1, YNL162W-A, YGP1, CUZ1, RPC31, AAH1, NAM9, YNL134C, KRE33, TOM22,
NAF1, NMA111, TOM70, NCS2, RPC19, DBP2, NOP15, RPS7B, APP1, MKT1, EOS1, IMP4, AQR1, YDJ1, MTQ1, GCD10, NOP2, POR1, VAC7, MSG5, SNI445, BOP3, BCL1, SIW14, KTR5,
EFM6, FAP1, RCM1, HDA1, PUB1, PBI2, HEF3, RLP7, DOM34, RPC34, SWM2, URK1, SMM1, ACC1, TIM23, RCF2, ARE2, ATP23, MPP6, SEC12, ZNG1, EGO4, RSM19, DBP6, ZRG17,
COQ2, MVD1, AGA1, TRM112, MSO1, POP2, NOG2, ESF2, FRE4, PUL4, YNR064C, COS10, PAU6, ZPS1, GRE2, PSF3, NOP8, RRP40, PPM2, ARG8, CDC33, HRT1, YOL131W, TRM13, TRM11,
SMF1, PAP2, MSB4, WSC3, NDJ1, IZH4, SDD3, WRS1, HMI1, RFC4, TRM10, SPO21, HAL9, REX4, AVO1, ATP19, BRX1, YOL075C, HST1, RIB2, PRS5, THI20, PSH1, SPE2, NTG2,
NOP12, PRE6, YOL029C, YAP7, MDM38, TSR4, DIS3, TLG2, RCL1, TOP1, IZH2, RRP6, UTP23, TSR3, TIR4, TIR2, SFM1, CIN5, EXO1, DBP5, RAT1, ETT1, NOB1, SGT1, NRT1,
BUD21, TMA46, ARF3, RKI1, NUP1, RAS1, VAM3, RGS2, LEU9, INP53, TFC7, RPO31, RPT5, RTC5, RIO1, IAH1, RGA1, ADE2, EFT1, SFL1, PNO1, RPB2, PDR5, SLP1, PET123,
MTR10, GLN4, MED4, ALE1, HEM15, SER1, GSP2, TUF1, MSB1, TOA1, MCA1, BFR1, DED1, GEP3, NOC2, RET1, PTP2, NPT1, RPB10, STE4, SAS5, RPB8, ISU2, HES1, YOR238W,
SSP2, PUS7, TUM1, TMA16, HNT3, RPT4, GCD1, GPN2, YTM1, MOD5, RRP36, YPK9, RRS1, UAF30, RRG7, MCH5, SNU66, NOP58, HSH49, LDB19, ALA1, YOR338W, RPA43, RPA190, CIN1,
GDS1, VTS1, PDE2, PRT1, YOR376W, ATF1, AMF1, FIT2, FIT3, FDH1, YOR389W, HSP33, YPL278C, YPL277C, PBI1, DIM1, KEL3, HFI1, SRP68, YAR1, SUI3, RVB2, SSO1, FAS2, NEW1,
GRE1, FLC1, BMS1, YPL216W, PUS1, NIP7, SRP72, TYW1, HRR25, AFT2, RSA1, PRM3, POS5, MF(ALPHA)1, MRN1, RTC6, RTT10, CTI6, TCO89, PPQ1, NIP100, MRPL40, COX10, DAP1, MEX67,
CDC60, PET20, TGS1, PRP46, NOP53, SPP1, COX11, RPL5, NAN1, KAP120, TFB2, IDI1, DPC25, SSE1, MSD1, ELP4, MGR2, SEC62, NOG1, RPS6A, RLM1, ELP3, SEN54, MOT1, RPS9A,
YPL080C, YPL071C, MUK1, BTS1, YPL068C, TIM50, NOP4, ISM1, MET31, TRM44, SUV3, ERG10, RMI1, RRP12, RQC2, HAT1, AIM45, SUT2, RPA135, TIF6, DSS4, EAF3, SRO7, TIF5, TAH18,
ATG11, TFB4, ROX1, YPR071W, NOT5, TEF1, ASA1, SUA7, SRP54, SYT1, RPN7, RPC40, MRD1, ALE2, MRI1, THI22, AXL1, CTR1, YLH47, YPR127W, NAT3, SPN1, TOM5, RRP9, TAZ1,
RRP15, NOC4, YPR148C, TPO3, TDA6, KRE6, SGV1, TIF3, MMS1, JIP5, PRP4, PZF1, RPO26, RPC82, HPA2, GDH3, ECM1, CNE1, FLC2, GCV3, CDC24, RBG1, FUN12, MYO4, MAK16,
FUN30, NTG1, CYS3, FUN14, NUP60, BUD14, ADE1, YAR066W, YAR068W, PAU9, MIX23, SRO77, ROX3, YBL081W, NUP170, SSA3, KTI11, YBL071C, PRS4, UBP13, PRX1, YBL055C, TOD6, FUI1, PRE7,
URA7, YBL036C, YBL028C, NCL1, MCM2, PIM1, FUS3, RRN6, SCT1, HIR1, UTP20, RER2, GPI18, RCR1, YBR013C, KAP104, CHS3, RKM3, EDS1, HMT1, CST26, YRO2, PRP6, UBP14, TRM7,
CNM1, ECM2, TIP1, BAP2, TAT1, HSP26, ECM8, RPG1, MIS1, YBR085C-A, DPB11, ARG3, TRL1, ALY2, SCP160, NET1, APQ13, UTP18, MRPL8, NUP82, BIT61, TIM54, MTR4, UBX6, RTT101,
NSP1, NUP192, LOH1, IRC18, TAD2, HCA4, YCL012C, LYS20, ITS2-1, YGR035W-A, YHL015W-A, YKL183C-A, YLR285C-A, YMR230W-A, YMR242W-A, YNR075C-A, ITS1-1, YPL060C-A, MNC1, SUF7, TGA1, YNCE0016C, YNCN0008C, YNCD0020W, YNCO0016W,
YNCL0032C, YNCP0019W, YNCH0003C, YNCG0037W, YNCG0002C, ADF1, YCL048W-A, MIN9, YPR145C-A, YJR107C-A

RNA-seq analysis - WT vs TF Deletion (indirect evidence; Ponomarova 2017, PMID 28964698). Strain S90. Condition: Grown in CDM35 at 30 ºC and harvested at OD600 of 1. Transcription factor gene deletion. Genes positively regulated (1635):
TIM12, PHO3, PBY1, RAD16, TEF2, GRS1, CCZ1, CKS1, MEC1, BMT2, MAK5, SUP45, MRPS9, SPP381, RIB7, RPB5, CNS1, AMN1, CDC28, ARL1, NPL4, SMY2, ECM31, FZO1, RPS6B,
SMP1, RIM2, MED8, MSI1, TAF5, YBR209W, SWC5, ABD1, AAG1, ERT1, YBR242W, GPX2, ENP1, POP4, YBR259W, RGD1, TAE1, REI1, SLM6, BIT2, EFM2, UBX7, CHK1, DUG2, CTP1,
VBA3, HMLALPHA1, KRR1, FYV5, PEX34, KAR4, SPB1, MGR1, SRO9, GFD2, RRP7, BIK1, RNQ1, FUS1, YCL021W-A, DCC1, SRD1, MAK32, PET18, FEN2, RRP43, PHO87, MATALPHA1, YCR041W, IMG1,
BUD23, ACL1, CTR86, PWP2, BUD31, RAD18, RSA4, SRB8, TRX3, YCR087C-A, FIG2, YDL241W, YPD1, SSB1, GCS1, SHS1, FMP45, TIM22, NOP6, CWC2, NHP2, ACK1, MRPL11, TRM8, NUS1,
DLD2, SFA1, NRP1, FAP7, SAS10, RPC53, NOP14, RPN5, YDL144C, CCT4, PPH21, SRF1, YDL129W, YDL124W, UBP1, NUP84, TRM3, RRP42, QRI1, POL3, GET3, BUG1, SNU23, RPN6, SRP14,
LUC7, SYO1, TSR1, PSA1, PBP4, LHP1, MTF2, PRP11, SIR2, NAT1, PRM7, BSC1, PUS9, DBP10, PRP9, DIA3, RPN4, NOP1, SLX5, RPT2, YRB1, RAD57, SOK1, GCV1, DAS2,
FAL1, RPS11A, RAD28, EHD3, KRS1, RPC11, BAP3, HEM12, VMS1, DET1, CDC34, PST1, EMC10, YOS9, TGL2, MAK21, RRG1, RTR2, DOA4, FMP16, PPH3, SED1, PET100, PDC2, RRP8,
RRP1, SLU7, RLI1, GRX3, ARX1, YDR102C, STE5, SPO71, MRPL1, TMA64, TRM1, DPB4, INO2, MKC7, TAF12, GIR2, ENT5, RPA14, YDR157W, SSY1, ACL4, TRM82, SUP35, SCC2, ATC1,
UPS3, CCT6, SLY1, RVB1, MSS116, REF2, CBS2, RKM2, EBS1, GCD6, TCP1, SPR28, YDR222W, CRF1, SIR4, PCF11, HEM1, PRP42, MRPL7, YDR239C, SNU56, YDR249C, RKM4, HEL2, GLO2,
DON1, YDR274C, RRP45, ZIP1, HRQ1, BFR2, PRO1, SSF2, ASP1, MRPL35, UTP4, UBX5, RQC1, FCF1, YDR341C, SVF1, MRP1, PAL1, SBE2, TRR1, BCP1, ESC2, CDC40, ESF1, VPS74,
ARO10, EFT2, RPT3, SXM1, UTP5, HPT1, ADE8, RRP17, HKR1, RPN9, BNA7, TIF35, CYM1, NPL3, UTP6, TSA2, TFB3, STP1, RMT2, RPL27B, TRS31, SNM1, VPS60, PKH1, IZH1,
MZM1, RSM28, PUF6, SAM2, GRX2, YDR514C, SLF1, SPS2, SPS1, AGE1, RBA50, HLR1, APA2, HSP31, POL5, RPL12A, MAK10, RML2, TCA17, GLY1, UTR4, RAD23, HYP2, MTC7, MCM3,
SNU13, GEA2, URA3, PXP1, MMS21, EAF5, EDC3, NOP16, YND1, NUG1, PAC2, TMA20, TIR1, PRP22, GCD11, SMB1, EDC2, ARB1, PHM8, KRE29, YEN1, MXR1, SAH1, ACA1, CAJ1,
TPA1, CEM1, GPP2, VHR2, PTP3, MRX1, UTP7, SHC1, PRS2, UBC6, SSA4, NUP157, KAP123, BOI2, SLX8, DSE1, NSA2, LCP5, SAK1, PMD1, YER137C, EMP65, UBP5, SCC4, SPT15,
SPI1, UBP3, OXA1, MYG1, YER158C, RAD4, PAB1, CCA1, RPH1, RAD3, BRR2, AGP3, RGD2, OTU1, YFL040W, RPL22B, BST1, EPL1, BUD27, HSP12, CDC4, BLM10, MSH4, SPB4, DEG1,
LOC1, NIC96, RPN11, GCN20, UBP6, PES4, RRT5, QCR6, PHO4, CDC26, IRC5, RMD8, BRR6, RAI1, RTF1, CSE1, MTO1, YGL235W, ADE57, EMC4, CLG1, SKI8, NCS6, MCM6, GCN1,
HOS2, STR3, TOS3, MPT5, NUP49, ROK1, SPO74, SUA5, CUP2, TIP20, ROG1, RPL1B, ITC1, CEG1, RSM23, SOH1, SCS3, MON1, NAB2, GPG1, PRP43, COQ8, NSA1, CUE3, RMD9,
LSG1, SRM1, NUP145, NBP35, LIF1, SCY1, DBP3, NPY1, MRH4, SDS23, OLE1, TYW3, RPT6, RNA15, DST1, HEM2, YGL039W, OCH1, CGR1, SCW11, CKB1, KAP122, PUF4, PDR1, EFM5,
CUL3, PEX31, TFG2, MSB2, DPC29, TIM21, CAX4, ACB1, YGR039W, KSS1, MTE1, NQM1, UFD1, SCM4, FMP48, YGR054W, MUP1, RSC1, LST7, PEF1, ADE6, VHT1, ART5, PAC10, YGR079W,
SLX9, TOM20, GCD2, MRP13, RPL11B, NNF2, UTP22, PRP31, DRN1, VAS1, RRP46, PCP1, GTF1, NOP7, SPT6, YGR117C, RPS23A, NUP57, COG2, PPT1, UTP8, SYF2, FHN1, CAF130, LSB1,
TPO2, ENP2, ECL1, CCM1, RSR1, CYS4, MTR3, NSR1, TIF4631, MRPS35, TRS65, PUS6, RBG2, ATF2, PBP1, TYS1, HGH1, CRH1, HIP1, SKI6, FYV8, YPP1, ELP2, YGR201C, SER2,
TRX2, YGR210C, ZPR1, SLI1, RTA1, CCH1, CRM1, SMI1, SPG1, SDA1, NOP19, GND2, RAD2, SAY1, MES1, HUA1, EFG1, RNH70, CAB4, CWC22, PXR1, UPA1, ARN1, EFM1, CBP2,
RPL8A, RIM101, YLF2, OTU2, YHL012W, PRS3, YAP3, STE20, MRP4, HSE1, RPL14B, TCD1, NEM1, GPA1, SOD2, TDA3, SPO13, YHR020W, MAS2, SLT2, ERC1, YHR033W, BRL1, BCD1, YHK8,
FSH1, CIC1, YHR054C, RSC30, FYV4, RPP1, SSZ1, RRP3, SSF1, RRP4, TRM5, ERG7, NOP10, OSH3, NMD2, LRP1, STE12, IPI1, RPF1, GAR1, YNG2, HXT5, CTM1, UBA4, DMA1,
ORC6, SET1, MSH1, NDT80, ANS1, FUR1, WSS1, SPS100, DSE2, RPC10, DCD1, CRP1, IMP3, SKG6, LAM1, PRP8, DBP8, NMD3, SSP1, IKI1, UTP9, RIX1, RPN10, PPX1, SCH9,
SKN7, CRG1, YHR214W, POT1, BNR1, ESL1, MLP2, PAN6, SSL2, CCT2, REV7, RPL16A, ASG1, MET18, RRT14, QDR1, PRM5, HPM1, SHQ1, DPH1, BMT5, RSM25, YIL092W, UTP25, KTR7,
AIR1, SEC28, EFM4, SYG1, NOT3, BCY1, YKE4, TIM44, HIS6, FAF1, BAR1, TIR3, FAA3, URM1, CFD1, SGN1, MPH1, PRI1, STS1, SQT1, MRS1, YVH1, MGA2, NRE1, HYR1,
GTT1, CBP1, NUC1, UBP12, ELO1, RPS14B, RBH1, JJJ2, FMP33, HSP150, CIS3, FAR1, SSY5, VPS35, DAS1, RPA34, SFH5, TIM17, YUR1, TIF2, MRS3, TRK1, SPT10, GCD14, ALB1,
NCA3, CCT7, UTP10, PRM10, YJL107C, PAM16, GSH1, LSB6, SAP185, MRPL49, BCK1, RRN7, APS3, TPH3, CCT3, RPC17, NOP9, CCT8, CTK2, MPP10, MRX12, SUI2, TMA22, URB2, NUP85,
TAH11, CYC1, UTR1, RAD7, HIT1, YJR056C, RPA12, CCT5, RFC2, HAM1, LIA1, NPA3, MIR1, EAF6, BIR1, GRR1, SFC1, YJR096W, JJJ3, RSM26, SOD1, TDA4, YJR124C, EFM3, NMD5,
IPA1, DAN1, DAN4, YKL222C, URA1, ADD66, LOS1, YKT6, MST1, DPH2, SPE1, FAS1, PRS1, LST4, TPO5, SNU114, EBP2, TPK3, PIR3, RCN1, RSM22, NNR2, RPC25, LTV1, CTK1,
MRPL31, RRN3, APN1, KTI12, YKL107W, GFA1, UTP11, MTC2, YJU2, YJU3, CYT2, SRX1, RRP14, SMY1, DHR2, MUD2, NUP100, DEF1, ASK1, ANR2, NFU1, MAE1, TCD2, GPX1, URA6,
MAK11, SWD2, URB1, UFD4, MRT4, BYE1, AUR1, PAP1, OSH6, MRPL13, PRY2, DBP7, RPC37, GCN3, BCH2, GMH1, CAF4, YKR041W, YKR045C, NAP1, FMP46, MRS4, YSR3, TRM2, UTP30,
KTR2, TFA2, LAS1, PAM17, YKR070W, DRE2, TRZ1, MTD1, RPF2, NUP133, HBS1, SRP40, PCK1, BAS1, VBA5, GEX2, PAU18, MHT1, MMP1, HSU1, JLP1, YLL056C, YLL054C, YBT1, ENT4,
PRP19, GRC3, RIX7, IRC19, TPO1, ISA1, HIF1, COX19, PUF3, YEH1, SOF1, DRS1, NOC3, CMS1, NSE1, PAM18, RLP24, PPR1, BRE2, MEU1, SDO1, SED5, RPL15A, RAD5, NFG1,
RPS0B, FCF2, IES3, SHM2, FRS1, BMT6, PET309, FYV7, RGR1, RFU1, BUD20, FMP25, GIS3, KIN2, ICT1, MIM2, ERG27, REA1, REX3, YLR108C, AHP1, MSL5, CLF1, DIP2, ZRT2,
CKI1, SLS1, DPH6, ACF2, SPE4, DPH5, CBF5, TFS1, SAM1, EMG1, HCR1, PWP1, NOP56, PBA1, MSS51, SEC13, CRR1, FRE1, CDC123, RSA3, UTP13, IFH1, BUR2, THI7, ARV1,
GPN3, MAP1, IRC20, RCK2, YEF3, SSP120, CQD2, HAP1, LCB5, RED1, DCS1, DBP9, YSH1, CTS1, YLR287C, GCD7, SEC72, GSP1, EST2, CWC24, NMA1, JIP3, MID2, SGD1, RPP0,
FKS1, KAP95, ADE13, YLR363W-A, RPS22B, MDM30, SSQ1, STP3, CSR1, IKI3, REH1, STE23, ATP10, AFG2, DUS3, DUS4, UTP21, CTR3, INA1, PUN1, CDC73, YLR419W, URA4, SEN1, IMD3,
CNA1, TSR2, MRPL4, SEC39, ECM7, RPL6B, FPR4, LEU3, SST2, RIF2, YML131W, ERO1, ERG13, YML122C, ATR1, DAT1, YML108W, SEC65, NUP188, YML096W, RAD10, GIM5, UTP14, UFO1, ALO1,
YML082W, TDA9, DUS1, FPR3, DAK1, OGG1, NTE1, IMD4, PRP39, RRN11, AMD1, TSA1, NSE5, APT1, YML018C, PPZ1, TAF11, TRM9, RAD33, SPT5, GIS4, TRM12, YML003W, MIX17, MVP1,
TAF4, PLB2, CLU1, BUD22, SOK2, MSS1, MRPL3, ARP9, RCH1, IMP2, CCS1, MCM1, IOC4, ERB1, UBX4, AVO2, NAT4, SEC14, NAM7, YMR090W, UTP15, SNO1, SNZ1, YMR099C, SRT1,
SPG4, EUC1, ASC1, ADE17, RPL15B, EPO1, SAS2, ECM16, POM152, RRB1, GAT2, NDE1, TIF34, NUP53, HLJ1, MME1, HOT1, DDR48, PAI3, SIP18, MMT1, CTL1, YMR181C, RGM1, ADD37,
RTP1, GCV2, SPG5, RAD14, EFR3, CEF1, GUA1, FSH2, UBP8, TAF7, MTF1, RRP5, RNA1, RNT1, FAA4, RKR1, GAD1, TRM732, YMR265C, RSN1, PRP24, TMA23, URA10, DSK2, FCP1,
PRM15, RIT1, NGL2, HSH155, HAS1, JNM1, ADE4, PSE1, NIP1, UPA2, ELP6, YMR316C-A, ADH6, PHA2, EMW1, KRI1, TRF5, CLA4, PUS4, CAF40, POP3, PRM1, BOR1, ORC5, LTO1,
FOL1, GIS2, RTC4, MRPL17, NRD1, RAD50, MPA43, RPA49, CRS1, CWC25, NAR1, SIN4, YNL234W, BNI4, CSL4, ELA1, URE2, JJJ1, POP1, RAP1, RRG9, MRX7, MER1, SSB2, YNL208W,
RIO2, SPS18, SPS19, PSY2, DUG3, SRP1, UBP10, MRPL19, YNL184C, IPI3, PBR1, RPS3, NOP13, YNL165W, IBD2, RIA1, YNL162W-A, YGP1, CUZ1, RPC31, AAH1, NAM9, YNL134C, KRE33, TOM22,
NAF1, NMA111, TOM70, NCS2, RPC19, DBP2, NOP15, RPS7B, APP1, MKT1, EOS1, IMP4, AQR1, YDJ1, MTQ1, GCD10, NOP2, POR1, VAC7, MSG5, SNI445, BOP3, BCL1, SIW14, KTR5,
EFM6, FAP1, RCM1, HDA1, PUB1, PBI2, HEF3, RLP7, DOM34, RPC34, SWM2, URK1, SMM1, ACC1, TIM23, RCF2, ARE2, ATP23, MPP6, SEC12, ZNG1, EGO4, RSM19, DBP6, ZRG17,
COQ2, MVD1, AGA1, TRM112, MSO1, POP2, NOG2, ESF2, FRE4, PUL4, YNR064C, COS10, PAU6, ZPS1, GRE2, PSF3, NOP8, RRP40, PPM2, ARG8, CDC33, HRT1, YOL131W, TRM13, TRM11,
SMF1, PAP2, MSB4, WSC3, NDJ1, IZH4, SDD3, WRS1, HMI1, RFC4, TRM10, SPO21, HAL9, REX4, AVO1, ATP19, BRX1, YOL075C, HST1, RIB2, PRS5, THI20, PSH1, SPE2, NTG2,
NOP12, PRE6, YOL029C, YAP7, MDM38, TSR4, DIS3, TLG2, RCL1, TOP1, IZH2, RRP6, UTP23, TSR3, TIR4, TIR2, SFM1, CIN5, EXO1, DBP5, RAT1, ETT1, NOB1, SGT1, NRT1,
BUD21, TMA46, ARF3, RKI1, NUP1, RAS1, VAM3, RGS2, LEU9, INP53, TFC7, RPO31, RPT5, RTC5, RIO1, IAH1, RGA1, ADE2, EFT1, SFL1, PNO1, RPB2, PDR5, SLP1, PET123,
MTR10, GLN4, MED4, ALE1, HEM15, SER1, GSP2, TUF1, MSB1, TOA1, MCA1, BFR1, DED1, GEP3, NOC2, RET1, PTP2, NPT1, RPB10, STE4, SAS5, RPB8, ISU2, HES1, YOR238W,
SSP2, PUS7, TUM1, TMA16, HNT3, RPT4, GCD1, GPN2, YTM1, MOD5, RRP36, YPK9, RRS1, UAF30, RRG7, MCH5, SNU66, NOP58, HSH49, LDB19, ALA1, YOR338W, RPA43, RPA190, CIN1,
GDS1, VTS1, PDE2, PRT1, YOR376W, ATF1, AMF1, FIT2, FIT3, FDH1, YOR389W, HSP33, YPL278C, YPL277C, PBI1, DIM1, KEL3, HFI1, SRP68, YAR1, SUI3, RVB2, SSO1, FAS2, NEW1,
GRE1, FLC1, BMS1, YPL216W, PUS1, NIP7, SRP72, TYW1, HRR25, AFT2, RSA1, PRM3, POS5, MF(ALPHA)1, MRN1, RTC6, RTT10, CTI6, TCO89, PPQ1, NIP100, MRPL40, COX10, DAP1, MEX67,
CDC60, PET20, TGS1, PRP46, NOP53, SPP1, COX11, RPL5, NAN1, KAP120, TFB2, IDI1, DPC25, SSE1, MSD1, ELP4, MGR2, SEC62, NOG1, RPS6A, RLM1, ELP3, SEN54, MOT1, RPS9A,
YPL080C, YPL071C, MUK1, BTS1, YPL068C, TIM50, NOP4, ISM1, MET31, TRM44, SUV3, ERG10, RMI1, RRP12, RQC2, HAT1, AIM45, SUT2, RPA135, TIF6, DSS4, EAF3, SRO7, TIF5, TAH18,
ATG11, TFB4, ROX1, YPR071W, NOT5, TEF1, ASA1, SUA7, SRP54, SYT1, RPN7, RPC40, MRD1, ALE2, MRI1, THI22, AXL1, CTR1, YLH47, YPR127W, NAT3, SPN1, TOM5, RRP9, TAZ1,
RRP15, NOC4, YPR148C, TPO3, TDA6, KRE6, SGV1, TIF3, MMS1, JIP5, PRP4, PZF1, RPO26, RPC82, HPA2, GDH3, ECM1, CNE1, FLC2, GCV3, CDC24, RBG1, FUN12, MYO4, MAK16,
FUN30, NTG1, CYS3, FUN14, NUP60, BUD14, ADE1, YAR066W, YAR068W, PAU9, MIX23, SRO77, ROX3, YBL081W, NUP170, SSA3, KTI11, YBL071C, PRS4, UBP13, PRX1, YBL055C, TOD6, FUI1, PRE7,
URA7, YBL036C, YBL028C, NCL1, MCM2, PIM1, FUS3, RRN6, SCT1, HIR1, UTP20, RER2, GPI18, RCR1, YBR013C, KAP104, CHS3, RKM3, EDS1, HMT1, CST26, YRO2, PRP6, UBP14, TRM7,
CNM1, ECM2, TIP1, BAP2, TAT1, HSP26, ECM8, RPG1, MIS1, YBR085C-A, DPB11, ARG3, TRL1, ALY2, SCP160, NET1, APQ13, UTP18, MRPL8, NUP82, BIT61, TIM54, MTR4, UBX6, RTT101,
NSP1, NUP192, LOH1, IRC18, TAD2, HCA4, YCL012C, LYS20, ITS2-1, YGR035W-A, YHL015W-A, YKL183C-A, YLR285C-A, YMR230W-A, YMR242W-A, YNR075C-A, ITS1-1, YPL060C-A, MNC1, SUF7, TGA1, YNCE0016C, YNCN0008C, YNCD0020W, YNCO0016W,
YNCL0032C, YNCP0019W, YNCH0003C, YNCG0037W, YNCG0002C, ADF1, YCL048W-A, MIN9, YPR145C-A, YJR107C-A

Systematic name: YNL229C
Product: glutathione peroxidase
